MNXR170328: reaction in the MetaNetX namespace

Reaction: dodecanoyl-CoA + 2-oxoglutarate + O2 = CO2 + succinate + 2-hydroxydodecanoyl-CoA
Mass and charge balanced.
Compounds:
- dodecanoyl-CoA (MNXM1092909; chebi:57375), C33H54N7O17P3S, charge -4, SMILES CCCCCCCCCCCC(=O)SCCNC(=O)CCNC(=O)[C@H](O)C(C)(C)COP(=O)([O-])OP(=O)([O-])OC[C@H]1O[C@@H](N2C=NC3=C2N=CN=C3N)[C@H](O)[C@@H]1OP(=O)([O-])[O-]
- 2-oxoglutarate (MNXM1368744; chebi:16810), C5H4O5, charge -2, SMILES O=C([O-])CCC(=O)C(=O)[O-]
- O2 (MNXM735438; chebi:15379), O2, charge 0, SMILES O=O
- CO2 (MNXM13; chebi:16526), CO2, charge 0, SMILES O=C=O
- succinate (MNXM25; chebi:30031), C4H4O4, charge -2, SMILES O=C([O-])CCC(=O)[O-]
- 2-hydroxydodecanoyl-CoA (MNXM745479; chebi:138299), C33H54N7O18P3S, charge -4, SMILES CCCCCCCCCCC(O)C(=O)SCCNC(=O)CCNC(=O)[C@H](O)C(C)(C)COP(=O)([O-])OP(=O)([O-])OC[C@H]1O[C@@H](N2C=NC3=C2N=CN=C3N)[C@H](O)[C@@H]1OP(=O)([O-])[O-]

The same reaction in each source database:
- Rhea 54628: dodecanoyl-CoA + 2-oxoglutarate + O2 = 2-hydroxydodecanoyl-CoA + succinate + CO2
